# C1b-C8x:C1c+*-*+N5x:N1y-N4x; N1x-N5x:C8y+*-*+C8x:C8y-C8y; N1y-N4x:C8y-*:C1b+C8y-C8x+C8y
KEGG reaction class RC02413 (atom-type changes at the reaction centre, the different atoms and the matched atoms)

Substrate-product pairs
- Reduced FMN / Dimethylbenzimidazole

Reactions
- Reduced FMN + Oxygen <=> Dimethylbenzimidazole + D-Erythrose 4-phosphate + H2O (R09083)

Pathways
- Riboflavin metabolism (rn00740)
- Metabolic pathways (rn01100)
- Biosynthesis of cofactors (rn01240)

Orthologs
- 5,6-dimethylbenzimidazole synthase [EC:1.13.11.79] (K04719)
